Organism: Mus musculus

Ligands in cell-cell communication lists:
1. Liothyronine: listed by MEBOCOST; metabolite nuclear receptor
2. T3 (made or released through Dio3+Tg): listed by CellChatDB v2; Triiodothyronine signalling; non-protein signaling
3. Thyroxine: listed by MEBOCOST; metabolite nuclear receptor

Receptor: Thrb
Protein name: Thyroid hormone receptor beta